Organism: Saccharomyces cerevisiae S288C
EC: 1.14.18.-
Location: Endoplasmic reticulum membrane; Single-pass membrane protein (Probable)
General function: Involved in iron ion binding
Specific function: Catalyzes the first step in the removal of the two C-4 methyl groups of 4,4-dimethylzymosterol

Reactions
4,4-Dimethyl-5a-cholesta-8,24-dien-3-b-ol + hydron + oxygen + NADPH => 4alpha-methylzymosterol + water + NADP
4,4-Dimethyl-5a-cholesta-8,24-dien-3-b-ol + hydron + oxygen + NADPH => 4α-hydroxymethyl-4β-methyl-5α-cholesta-8,24-dien-3β-ol + NADP + water
4α-hydroxymethyl-4β-methyl-5α-cholesta-8,24-dien-3β-ol + hydron + oxygen + NADPH => 4α-formyl-4β-methyl-5α-cholesta-8,24-dien-3β-ol + water + NADP
4α-formyl-4β-methyl-5α-cholesta-8,24-dien-3β-ol + oxygen + NADPH => 4β-methyl-4α-carboxy-cholesta-8,24-dien-3β-ol + water + NADP
4alpha-methylzymosterol + hydron + oxygen + NADPH => water + NADP + 4α-hydroxymethyl-5α-cholesta-8,24-dien-3β-ol
4alpha-methylzymosterol + NADPH + hydron + oxygen <=> NADP + zymosterol intermediate 1a + water
zymosterol intermediate 1a + NADPH + hydron + oxygen <=> water + zymosterol intermediate 1b + NADP
zymosterol intermediate 1b + NADPH + hydron + oxygen <=> NADP + zymosterol intermediate 1c + water
oxygen + 4,4-Dimethyl-5a-cholesta-8,24-dien-3-b-ol + hydron + NADPH => 4beta-methylzymosterol-4alpha-carboxylic acid + NADP + water

Pathways
Cholesterol biosynthesis and metabolism CE(10:0) (PW002545); Cholesterol biosynthesis and metabolism CE(12:0) (PW002548); Cholesterol biosynthesis and metabolism CE(14:0) (PW002544); Cholesterol biosynthesis and metabolism CE(16:0) (PW002550); Cholesterol biosynthesis and metabolism CE(18:0) (PW002551); Steroid biosynthesis (ec00100)

Metabolites
3-beta-Hydroxy-4-beta-methyl-5-alpha-cholest-7-ene-4-alpha-carboxylate; 4,4-Dimethyl-5a-cholesta-8,24-dien-3-b-ol; NADPH; NADP; 14-demethyllanosterol; zymosterol intermediate 1c; 4beta-methylzymosterol-4alpha-carboxylic acid; 4alpha-methylzymosterol; zymosterol intermediate 1a; zymosterol intermediate 1b; 4,4-dimethyl-5alpha-cholest-7-en-3beta-ol; 3beta-hydroxy-4beta-methyl-5alpha-cholest-7-ene-4alpha-carboxylic acid; hydron; 3beta-hydroxy-4beta-methyl-5alpha-cholest-7-ene-4alpha-carbaldehyde; water; oxygen; 4beta-(hydroxymethyl)-4alpha-methyl-5alpha-cholest-7-en-3beta-ol; 4α-hydroxymethyl-4β-methyl-5α-cholesta-8,24-dien-3β-ol; 4α-formyl-4β-methyl-5α-cholesta-8,24-dien-3β-ol; 4β-methyl-4α-carboxy-cholesta-8,24-dien-3β-ol; 4α-hydroxymethyl-5α-cholesta-8,24-dien-3β-ol; 4α-formyl-5α-cholesta-8,24-dien-3β-ol; 4α-carboxy-5α-cholesta-8,24-dien-3β-ol

Gene Ontology
Component: endoplasmic reticulum; organelle; membrane-bounded organelle; intracellular membrane-bounded organelle
Function: binding; ion binding; cation binding; metal ion binding; transition metal ion binding; iron ion binding; oxidoreductase activity; catalytic activity
Process: metabolic process; monocarboxylic acid metabolic process; cellular metabolic process; fatty acid metabolic process; fatty acid biosynthetic process; oxidation reduction; organic acid metabolic process; oxoacid metabolic process; carboxylic acid metabolic process

References
PMID 8552601, PMID 8663358, PMID 16273108, PMID 9169869, PMID 12119386, PMID 14562106, PMID 14557538, PMID 15995173, PMID 15716577

Protein: C-4 methylsterol oxidase (ERG25, YGR060W, UniProt P53045); also called Methylsterol monooxygenase